mogroside II-A1 + UDP-alpha-D-glucose = mogroside IIIX + UDP + H(+)
Rhea reaction RHEA:81895

Left side:
- mogroside II-A1 [mogroside IIA1]: CHEBI:232043; formula C42H72O14, charge 0; SMILES C[C@H](CC[C@@H](O[C@@H]1O[C@H](CO[C@@H]2O[C@H](CO)[C@@H](O)[C@H](O)[C@H]2O)[C@@H](O)[C@H](O)[C@H]1O)C(C)(C)O)[C@H]1CC[C@@]2(C)[C@@H]3CC=C4[C@@H](CC[C@H](O)C4(C)C)[C@]3(C)[C@H](O)C[C@]12C
- UDP-alpha-D-glucose [UDP-α-D-glucose(2−)]: CHEBI:58885; formula C15H22N2O17P2, charge -2; SMILES O=c1ccn([C@@H]2O[C@H](COP(=O)([O-])OP(=O)([O-])O[C@H]3O[C@H](CO)[C@@H](O)[C@H](O)[C@H]3O)[C@@H](O)[C@H]2O)c(=O)[nH]1
Right side:
- mogroside IIIX [mogroside IIIA]: CHEBI:229952; formula C48H82O19, charge 0; SMILES C[C@H](CC[C@@H](O[C@@H]1O[C@H](CO[C@@H]2O[C@H](CO)[C@@H](O)[C@H](O)[C@H]2O)[C@@H](O)[C@H](O)[C@H]1O)C(C)(C)O)[C@H]1CC[C@@]2(C)[C@@H]3CC=C4[C@@H](CC[C@H](O[C@@H]5O[C@H](CO)[C@@H](O)[C@H](O)[C@H]5O)C4(C)C)[C@]3(C)[C@H](O)C[C@]12C
- UDP [UDP(3−)]: CHEBI:58223; formula C9H11N2O12P2, charge -3; SMILES O=c1ccn([C@@H]2O[C@H](COP(=O)([O-])OP(=O)([O-])[O-])[C@@H](O)[C@H]2O)c(=O)[nH]1
- H(+) [hydron]: CHEBI:15378; formula H, charge 1; SMILES [H+]
Reaction SMILES (left to right): [H][C@@]12C/C=C3/C(C)(C)[C@@H](O)CC[C@@]3([H])[C@]1(C)[C@H](O)C[C@@]1(C)[C@@]2(C)CC[C@]1([H])[C@H](C)CC[C@@H](O[C@@H]1O[C@H](CO[C@@H]2O[C@H](CO)[C@@H](O)[C@H](O)[C@H]2O)[C@@H](O)[C@H](O)[C@H]1O)C(C)(C)O.O=C1C=CN([C@@H]2O[C@H](COP(=O)([O-])OP(=O)([O-])O[C@H]3O[C@H](CO)[C@@H](O)[C@H](O)[C@H]3O)[C@@H](O)[C@H]2O)C(=O)N1>>[H][C@@]12CC=C3C(C)(C)[C@@H](O[C@@H]4O[C@H](CO)[C@@H](O)[C@H](O)[C@H]4O)CC[C@@]3([H])[C@]1(C)[C@H](O)C[C@@]1(C)[C@@]2(C)CC[C@]1([H])[C@H](C)CC[C@@H](O[C@@H]1O[C@H](CO[C@@H]2O[C@H](CO)[C@@H](O)[C@H](O)[C@H]2O)[C@@H](O)[C@H](O)[C@H]1O)C(C)(C)O.O=C1C=CN([C@@H]2O[C@H](COP(=O)([O-])OP(=O)([O-])[O-])[C@@H](O)[C@H]2O)C(=O)N1.[H+]
Status: approved, chemically balanced.

Enzymes curated in Swiss-Prot (4 proteins, 1 organisms):
- Siraitia grosvenorii (Monk's fruit) (Momordica grosvenorii): UGT720-269-1, Mogroside I-A1 synthase (P0DO66; physiological direction left-to-right; experimental; PMID:27821754); UGT720-269-4, Mogroside I-E synthase (P0DO73; physiological direction left-to-right; experimental; PMID:27821754); UGT74-345-2, Mogroside I-E synthase (P0DO74; physiological direction left-to-right; experimental; PMID:27821754); UGT75-281-2, Mogroside I-E synthase (P0DO75; physiological direction left-to-right; experimental; PMID:27821754)

Literature: PMID:27821754
